Penicillin and cephalosporin biosynthesis

ModelSEED model template for Gram-positive bacteria, version 7. Each reaction is followed by the functional roles that bring it into a model.

H2O + Cephalosporin C <=> Acetate + H+ + Deacetylcephalosporin C (rxn02196; conditional)
Carbamoylphosphate + Deacetylcephalosporin C => Phosphate + O-Carbamoyl-deacetylcephalosporin C (rxn03545; conditional)
O2 + 2-Oxoglutarate + O-Carbamoyl-deacetylcephalosporin C => CO2 + Succinate + 7a-Hydroxy-o-carbamoyl-deacetylcephalosporin C (rxn03614; gapfilling)
S-Adenosyl-L-methionine + 7a-Hydroxy-o-carbamoyl-deacetylcephalosporin C <=> S-Adenosyl-homocysteine + H+ + Cephamycin C (rxn03615; gapfilling)
2-Oxoglutarate + Cephalosporin C <=> D-Glutamate + 7-(5-Carboxyl-5-oxopentanyl)aminocephalosporinate (rxn02197; conditional)
H2O2 + 7-(5-Carboxyl-5-oxopentanyl)aminocephalosporinate => H2O + CO2 + 7-Glutarylaminocephalosporanate (rxn05111; gapfilling)
H2O + 7-Glutarylaminocephalosporanate <=> H+ + Glutarate + 7-ACA (rxn05112; conditional)
CoA + Cephalosporin C <=> Acetyl-CoA + Deacetylcephalosporin C (rxn02198; conditional)
H2O + O2 + Cephalosporin C => NH3 + H2O2 + 7-(5-Carboxyl-5-oxopentanyl)aminocephalosporinate (rxn05110; conditional)
Isopenicillin N <=> Penicillin N (rxn02896; conditional)
O2 + 2-Oxoglutarate + Penicillin N => H2O + CO2 + Succinate + DAOC (rxn03613; conditional)
O2 + 2-Oxoglutarate + DAOC => CO2 + Succinate + Deacetylcephalosporin C (rxn03544; conditional)
H2O + 3 ATP + L-Cysteine + L-Valine + L-2-Aminoadipate => 3 PPi + 3 AMP + 6 H+ + ACV (rxn03326; conditional)
O2 + ACV => 2 H2O + Isopenicillin N (rxn03327; conditional)
H2O + Isopenicillin N + Acyl-CoA => CoA + 2 H+ + L-2-Aminoadipate + Penam (rxn07098; conditional)
H2O + Penam <=> H+ + Penicilloic acid (rxn07099; conditional)